Tetracenomycin F1 <=> Decarboxytetracenomycin F1
KEGG reaction R06707

[Equation]
Tetracenomycin F1 <=> Decarboxytetracenomycin F1

[Compounds]
- Tetracenomycin F1 (C12367, C20H14O7)
- Decarboxytetracenomycin F1 (C12374, C19H14O5)

[Substrate-product pairs]
- Tetracenomycin F1 / Decarboxytetracenomycin F1 (RC00569)

[Pathways]
- Biosynthesis of type II polyketide products (map01057)
